Candidate Homo sapiens genes, from OCR of the figure and alias matching: HMGB1, AGER, MOK, NFKB1, RELA, RELB, REL, NFKB2, TLR4, TNFRSF11A, TNFSF11

Caption: The dual role of HMGB1 expression in OSCC proliferation and bone invasion. OSCC cells express HMGB1 in an autocrine and paracrine manner. On the left side of the figure, HMGB1 produced by an OSCC cell is recognized by nearby OSCC cells through RAGE and TLR4 receptors, leading to the upregulation of the NF-κB pathway in their cell nuclei and promotion of their cell proliferation (autocrine manner). On the right side, HMGB1 elicited by an OSCC cell is recognized by osteoblasts, osteocytes, and pre-osteoclastic cells. At the former two cell types, recognition of HMGB1 leads to the upregulation of RANKL secretion. Regarding pre-osteoclastic cells, HMGB1 is recognized by RAGE and TLR4 receptors on the cell membrane. RANKL secreted by osteoblasts and osteocytes is recognized by RANK on pre-osteoclastic cells. In turn, the maturation of the pre-osteoclastic cells into osteoclasts induces bone invasion (created with BioRender, accessed on February 2023). TLR4, toll-like receptor 4; RAGE, receptor for AGE; NF-κB, nuclear factor-κB, RANK, receptor activator of nuclear factor-κB; RANKL, RANK-Ligand.
Paper: Contributing Role of High Mobility Group Box 1 Signaling in Oral Cancer Development and Therapy. Grigorios Plemmenos, et al. Life (Basel). 2023 Jul;13(7):1577. PMC10381251, F1
Pathway figure: Contributing Role of High Mobility Group Box 1 Signaling in Oral Cancer Development and Therapy
